TBP: innate immunity interactions
Curated in InnateDB. Organism: Homo sapiens.

- ASNS interacts with TBP (physical association; ASNS dna). chromatin immunoprecipitation assay, hepatocyte, hepatoma cell line, PMID 18840095
- BCL2A1 interacts with TBP (physical association; BCL2A1 dna). chromatin immunoprecipitation assays, T cell, T-lymphocyte cell line, PMID 12665576
- IFNB1 interacts with TBP (physical association; IFNB1 dna). affinity chromatography technology, epithelial cell, cervical cancer cell line, PMID 11090630
- IL12B interacts with TBP (transcriptional regulation; IL12B dna). chromatin immunoprecipitation assay, macrophage, PMID 24012417
- IL1B physically interacts with TBP (physical interaction). chromatin immunoprecipitation assays, monocyte, monocytic leukemia cell line, PMID 18566416
- IL6 interacts with TBP (transcriptional regulation; IL6 dna). chromatin immunoprecipitation assay, macrophage, PMID 24012417
- RUVBL1 physically interacts with TBP (physical interaction). gst pull down, PMID 11080158; pull down, PMID 9843967
- RUVBL2 physically interacts with TBP (physical interaction). gst pull down, PMID 11080158; pull down, PMID 11080158
- TBP interacts with IRF1 (physical association). chromatin immunoprecipitation assays, epithelial cell, cervical cancer cell line, PMID 15893730; cross-linking study, PMID 15893730
- TBP interacts with MDM2 (physical association; MDM2 dna). chromatin immunoprecipitation assay, T cell, acute lymphoblastic leukemia cell line, PMID 15155458
- TBP physically interacts with Ctnnb1 (physical interaction). gst pull down, epithelial cell, cervical cancer cell line, PMID 10364252; gst pull down, epithelial cell, colorectal adenocarcinoma cell line, PMID 11279024
- TBP physically interacts with Sfpi1 (physical interaction). pull down, PMID 8434021
- TNF interacts with TBP (transcriptional regulation; TNF dna). chromatin immunoprecipitation assay, macrophage, PMID 24012417